Candidate Homo sapiens genes, from OCR of the figure and alias matching: GAPDH, SOD1, SOD2, MAX

Caption: Possible mechanisms of 3-BP’s killing actions to cells. After entering the cell through MCTs’ channels, 3-BP inhibits glycolytic enzymes (i.e., HK2, GAPDH) and mitochondrial oxidative phosphorylation pathway (i.e., complex II/SDH). Additionally, 3-BP leads to a reduction in the amount of glutathione while increasing the level of ROS. By disrupting the mitochondrial electron transport chain, 3-BP leads to the generation of mitochondrial-dependent ROS, which results in mtDNA damage. Excess ROS may potentially induce damage to genomic DNA.
Paper: Mitochondrial Function Are Disturbed in the Presence of the Anticancer Drug, 3-Bromopyruvate. Magdalena Cal, et al. Int J Mol Sci. 2021 Jun;22(12):6640. PMC8235118, F8
Pathway figure: Mitochondrial Function Are Disturbed in the Presence of the Anticancer Drug, 3-Bromopyruvate
